Equation: (S)-lactate = (R)-lactate
Left side:
- (S)-lactate: CHEBI:16651; formula C3H5O3, charge -1; SMILES C[C@H](O)C(=O)[O-]
Right side:
- (R)-lactate: CHEBI:16004; formula C3H5O3, charge -1; SMILES C[C@@H](O)C(=O)[O-]
Reaction SMILES (left to right): C[C@H](O)C(=O)[O-]>>C[C@@H](O)C(=O)[O-]
Status: approved, chemically balanced.

Enzymes curated in Swiss-Prot (2 proteins, 2 organisms):
- Lactiplantibacillus plantarum (strain ATCC BAA-793 / NCIMB 8826 / WCFS1) (Lactobacillus plantarum): larA (F9USS9; experimental; PMID:24710389, PMID:26138974)
- Thermoanaerobacterium thermosaccharolyticum (strain ATCC 7956 / DSM 571 / NCIMB 9385 / NCA 3814 / NCTC 13789 / WDCM 00135 / 2032) (Clostridium thermosaccharolyticum): larA (D9TQ02; experimental; PMID:24710389)

Literature: PMID:24710389, PMID:26138974

Enzyme classification: EC 5.1.2.1, lactate racemase
Gene Ontology function: GO:0050043 lactate racemase activity
Cross-references: MetaCyc LACTATE-RACEMASE-RXN; KEGG R01450
Rhea entry RHEA:10960.
